Reaction: Phosphatidylethanolamine dihexadec 9E enoyl n C161 trans (MNXM1093865) = Phosphatidylethanolamine (dihexadec-9enoyl, n-C16:1) (MNXM739592)
Not balanced or not checked.

The same reaction in each source database:
- BiGG: Phosphatidylethanolamine  dihexadec  9E enoyl  n C161 trans = Phosphatidylethanolamine (dihexadec-9enoyl, n-C16:1)

Names: Esterified fatty acid cistrans isomerase pe161

Source identifiers: BiGG PLCTI1
MetaNetX MNXR161046
